Cytochrome b (gene cytb, UniProt Q5MBF1, BMDBP01556)

Organism: Bos taurus
Type: enzyme
General function: Energy production and conversion

Associated metabolites:
Heme